# PXR1

Organism: Saccharomyces cerevisiae S288C
Source: Gene Ontology annotations (SGD)

Activated targets (1):
- PRP43 (S000003088), DEAH-box ATP-dependent RNA helicase PRP43: target of enzyme activator activity, mutant phenotype, PMID 24823796

Regulator gene: S000003512, telomerase inhibitor
